FFAR4: pathway-derived functional interactions
Reactome functional interaction network. Organism: Homo sapiens.

- FFAR4 acts on [activation] GCG.
- FFAR4 is acted on by [catalysis, shared input] CYSLTR1, CYSLTR2.
- FFAR4 is functionally linked, without direction, to [same complex, same reaction, shared input] GNB1.
- FFAR4 is functionally linked, without direction, to [same complex, shared input] GNA11, GNA14, GNA15, GNAQ, GNG2.
- FFAR4 is functionally linked, without direction, to [same reaction] FFAR1, GNAT3, GNB3, GNG13, GPR119, GRP, LEP.